MNXR194322: reaction in the MetaNetX namespace

Reaction: acetyl-CoA (MNXM1104266) + O-(2-aminoethyl)-L-serine (MNXM1107445) = O-(2-acetamidoethyl)-L-serine (MNXM1119321) + H(+) (MNXM1) + CoA (MNXM727276)
Mass and charge balanced.
Compounds:
- acetyl-CoA (MNXM1104266; chebi:57288), C23H34N7O17P3S, charge -4, SMILES CC(=O)SCCNC(=O)CCNC(=O)[C@H](O)C(C)(C)COP(=O)([O-])OP(=O)([O-])OC[C@H]1O[C@@H](N2C=NC3=C2N=CN=C3N)[C@H](O)[C@@H]1OP(=O)([O-])[O-]
- O-(2-aminoethyl)-L-serine (MNXM1107445; chebi:156137), C5H13N2O3, charge 1, SMILES [NH3+]CCOC[C@H]([NH3+])C(=O)[O-]
- O-(2-acetamidoethyl)-L-serine (MNXM1119321; chebi:156138), C7H14N2O4, charge 0, SMILES CC(=O)NCCOC[C@H]([NH3+])C(=O)[O-]
- H(+) (MNXM1; mnx:PROTON), H, charge 1, SMILES [H+]
- CoA (MNXM727276; chebi:57287), C21H32N7O16P3S, charge -4, SMILES CC(C)(COP(=O)([O-])OP(=O)([O-])OC[C@H]1O[C@@H](N2C=NC3=C2N=CN=C3N)[C@H](O)[C@@H]1OP(=O)([O-])[O-])[C@@H](O)C(=O)NCCC(=O)NCCS

The same reaction in each source database:
- Rhea 64808: O-(2-aminoethyl)-L-serine + acetyl-CoA = O-(2-acetamidoethyl)-L-serine + CoA + H(+)
